MNXR167797: reaction in the MetaNetX namespace

Reaction: 1-octadecanoyl-2-(5Z,8Z,11Z,14Z)-eicosatetraenoyl-sn-glycero-3-phospho-1D-myo-inositol 4-phosphate + ATP = H(+) + ADP + 1-octadecanoyl-2-(5Z,8Z,11Z,14Z)-eicosatetraenoyl-sn-glycero-3-phospho-1D-myo-inositol 4,5-bisphosphate
Mass and charge balanced.
Compounds:
- 1-octadecanoyl-2-(5Z,8Z,11Z,14Z)-eicosatetraenoyl-sn-glycero-3-phospho-1D-myo-inositol 4-phosphate (MNXM146855; chebi:77136), C47H81O16P2, charge -3, SMILES CCCCC/C=C\C/C=C\C/C=C\C/C=C\CCCC(=O)O[C@H](COC(=O)CCCCCCCCCCCCCCCCC)COP(=O)([O-])O[C@H]1[C@H](O)[C@@H](O)[C@H](OP(=O)([O-])[O-])[C@@H](O)[C@H]1O
- ATP (MNXM3; chebi:30616), C10H12N5O13P3, charge -4, SMILES NC1=NC=NC2=C1N=CN2[C@@H]1O[C@H](COP(=O)([O-])OP(=O)([O-])OP(=O)([O-])[O-])[C@@H](O)[C@H]1O
- H(+) (MNXM1; mnx:PROTON), H, charge 1, SMILES [H+]
- ADP (MNXM40333; chebi:456216), C10H12N5O10P2, charge -3, SMILES NC1=NC=NC2=C1N=CN2[C@@H]1O[C@H](COP(=O)([O-])OP(=O)([O-])[O-])[C@@H](O)[C@H]1O
- 1-octadecanoyl-2-(5Z,8Z,11Z,14Z)-eicosatetraenoyl-sn-glycero-3-phospho-1D-myo-inositol 4,5-bisphosphate (MNXM76797; chebi:77137), C47H80O19P3, charge -5, SMILES CCCCC/C=C\C/C=C\C/C=C\C/C=C\CCCC(=O)O[C@H](COC(=O)CCCCCCCCCCCCCCCCC)COP(=O)([O-])O[C@@H]1[C@H](O)[C@H](O)[C@@H](OP(=O)([O-])[O-])[C@H](OP(=O)([O-])[O-])[C@H]1O

The same reaction in each source database:
- Rhea 40363: 1-octadecanoyl-2-(5Z,8Z,11Z,14Z)-eicosatetraenoyl-sn-glycero-3-phospho-1D-myo-inositol 4-phosphate + ATP = 1-octadecanoyl-2-(5Z,8Z,11Z,14Z)-eicosatetraenoyl-sn-glycero-3-phospho-1D-myo-inositol 4,5-bisphosphate + ADP + H(+)
